Relations of Homo sapiens ITCH in Comparative Toxicogenomics Database, through Pathway Commons
Pathway Commons computed the links between genes from records about chemicals. Many just mean that two genes share a chemical or a treatment in the cited papers.

ITCH changes the state of CXCL8 [PMID 35385713]; IL6 [PMID 35385713]; JAG1; TNF [PMID 35385713].
ITCH controls expression of ADAMTS5 [PMID 35385713]; COL2A1 [PMID 35385713]; HES1 [PMID 35385713]; HEY1 [PMID 35385713]; JAG1 [PMID 35385713]; MMP13 [PMID 35385713]; NOTCH1 [PMID 35385713].
ITCH has its state changed by AQP7 [PMID 11972053, 32406909]; AQP9 [PMID 11972053, 19341753, 32406909]; AS3MT [PMID 28537708, 32406909]; CTSL [PMID 23968587, 32406909]; GSTO1 [PMID 16930657, 32406909]; PNP [PMID 12928150, 19248796, 32406909]; SLCO1B1 [PMID 16479312, 32406909].
ITCH is affected by (-)-epigallocatechin 3-gallate [PMID 22079256]; Aflatoxin B2 alpha [PMID 30157460]; FR900359 [PMID 37730182]; Lactic Acid [PMID 30851411]; N(alpha)-methyl-L-tryptophan [PMID 31054353]; Zinc deficiency [PMID 18593933]; aflatoxin B1 [PMID 30157460]; aristolochic acid A [PMID 33212167]; arsenite(3-) [PMID 32406909]; benzo[a]pyrene [PMID 21632981, 26238291, 27901495]; benzo[a]pyrene diol epoxide I [PMID 19150397, 20018196, 26238291]; bisphenol A [PMID 31601247]; butanal [PMID 26079696]; copper(II) sulfate [PMID 19549813]; cyclosporin A [PMID 20106945, 25562108]; disodium selenite [PMID 18175754]; enzalutamide [PMID 30940724]; fulvestrant [PMID 31601247]; ivermectin [PMID 32959892]; lipopolysaccharide [PMID 35385713]; methylmercury chloride [PMID 28001369]; paracetamol [PMID 21420995]; pentanal [PMID 26079696]; phenobarbital [PMID 19159669]; potassium chromate [PMID 22079256].
ITCH is affected by tert-butyl hydroperoxide [PMID 15336504]; torcetrapib [PMID 23228038]; valproic acid [PMID 25979313, 28001369].
ITCH is in a complex with G3BP1.